Pathway figure: Single network includes most splice regulatory genes dysregulated in MS
Paper: Meta-Analysis of Multiple Sclerosis Microarray Data Reveals Dysregulation in RNA Splicing Regulatory Genes. Elvezia Maria Paraboschi, et al. Int J Mol Sci. 2015 Oct;16(10):23463-23481. PMC4632709, Figure 3
Automatic matches of the figure's words to Homo sapiens gene names (unchecked): SCAF11, TRA2B, CD24, MED20, DDX39B, MED31, SRSF1, HNRNPA2B1, MBNL1, MED9, SPEN, MED10, HNRNPH1, NFE2L2, PCBP1, MED4, PTEN, MED19, CSTF3, MYC, MED22, EIF3G, MED18, CCNB1, RPL36AP51, POLR2E, POLR2J, HNRNPH3, YTHDC1

Caption: A single network includes most splice regulatory genes dysregulated in MS. The network was generated through the Ingenuity Pathway Analysis software, using as input the list of genes in . The genes in the original list are represented by hexagonal nodes, whereas those integrated into the computationally-generated network on the basis of the evidence stored in the IPA knowledge memory are indicated as circles. Node color indicates differential expression levels: Yellow: for genes upregulated in MS cases, blue: downregulated in MS cases, and grey: not differentially expressed ( data). Edges represent gene relationships, with red arrows: indicating CELF1 targets in resting T cells [].
